EC 1.5.1.30: flavin reductase (NADPH) (BRENDA) (part 3 of 3)

Molecular weight:
- 113600 Da (dynamic light scattering); Shigella flexneri [Vorontsov 2007]
- 20000 Da (2 * 20000); Bacillus subtilis [Takahashi 2009]
- 21000 Da (4 * 21000, SDS-PAGE); Bacillus subtilis [Deller 2006]
- 21270 Da (calculated from sequence of cloned DNA); Streptomyces viridifaciens [Parry 1997]
- 21500 Da (x * 21500, SDS-PAGE); Homo sapiens [Yubisui 1979]
- 22000 Da (4 * 22000, SDS-PAGE); Rhodococcus erythropolis [Matsubara 2001]
- 22000 Da (gel filtration); Homo sapiens [Yubisui 1979]
- 22000 Da (x * 22000, SDS-PAGE); Homo sapiens [Yubisui 1987]
- 23000 Da (SDS-PAGE); Streptomyces viridifaciens [Parry 1997]
- 24600 Da (2 * 24600, X-ray crystallography); Aliivibrio fischeri [Tu 2008]
- 26000 Da (SDS-PAGE); Escherichia coli [Campbell 2009]
- 26300 Da (2 * 26300); Vibrio harveyi [Jawanda 2008a]
- 26300 Da (2 * 26300, X-ray crystallography); Vibrio harveyi [Tu 2008]
- 26300 Da (2 * 26300, gel filtration); Vibrio harveyi [Jawanda 2008b]
- 26320 Da (calculated from sequence of cloned DNA); Vibrio harveyi [Lei 1994]
- 28000 Da (1 * 28000, wild type and cloned, SDS-PAGE); Vibrio harveyi [Lei 1994]
- 28000 x * 28000, SDS-PAGE; Bacillus subtilis [Zenno 1998a]
- 28320 calculated from sequence of cDNA; Bacillus subtilis [Zenno 1998a]
- 28400 Da (4 * 28400, dynamic light scattering, ArsH in solution at room temperature does exist predominantly in the tetrameric form); Shigella flexneri [Vorontsov 2007]
- 30000-38000 Da (gel filtration); Vibrio harveyi [Liu 1997]
- 33000 Da (gel filtration); Vibrio harveyi [Lei 1994]
- 36000 Da (gel filtration); Streptomyces viridifaciens [Parry 1997]
- 40000 Da (SDS-PAGE); Bacillus subtilis [Takahashi 2009]
- 40000 Da (gel filtration); Entamoeba histolytica [Lo 1980]
- 45000 Da (recombinant HAT-tagged enzyme, native PAGE); Streptococcus pneumoniae [Morozov 2018]
- 49200 Da (X-ray crystallography); Aliivibrio fischeri [Tu 2008]
- 52600 Da (X-ray crystallography); Vibrio harveyi [Tu 2008]
- 53000 Da (recombinant untagged enzyme, gel filtration); Bacillus subtilis [Zenno 1998b]
- 53783 Da (x * 53783, recombinant fusion protein, sequence calculation); Vibrio harveyi [Low 2003]
- 76000 Da (gel filtration); Bacillus subtilis [Deller 2006]
- 86000 Da (gel filtration); Rhodococcus erythropolis [Matsubara 2001]

pH optimum:
- 4.8; Homo sapiens [Yubisui 1979]
- 4.9 (citrate-phosphate buffer); Homo sapiens [Yubisui 1987]
- 5 (sharp optimum, in citrate buffer); Homo sapiens [Cunningham 2000]
- 5.5 (assay at); Trichomonas vaginalis [Leitsch 2014]
- 6; Bacillus subtilis [Takahashi 2009]
- 6 (enzyme assay); Rhodococcus erythropolis [Matsubara 2001]
- 7 (assay at); Aliivibrio fischeri, Vibrio harveyi, Bacillus subtilis [Lei 2005, Low 2003, Zenno 1998b]
- 7.5 (assay at); Homo sapiens, Corynebacterium crenatum [Cunningham 2000, Man 2016]
- 8 (enzyme assay); Entamoeba histolytica [Lo 1980]

pH range:
- 4-10 (maximum activity at pH 6.0, more than 80% activity at pH 5.5, 6.5, and 7.0, about 75% activity at pH 7.5, about 30% activity at pH 8.5, less than 20% activity at pH 9-9.5, less than 10% activity at pH 4, 4.5, and 10, pH 4.0-6.0 citrate-phosphate buffer, pH 6.0-7.5 potassium-phosphate buffer, pH 7.5-8.5 Tris-HCl buffer, pH 8.5-10.0 glycine-NaOH buffer); Bacillus subtilis [Takahashi 2009]
- 4.5-8 (pH 4.5: about 85% of maximal activity, pH 8.0: about 45% of maximal activity); Homo sapiens [Yubisui 1979]

Temperature optimum:
- 23 enzyme assay; Bacillus subtilis [Zenno 1998a]
- 23 °C (assay at); Vibrio harveyi, Bacillus subtilis [Low 2003, Zenno 1998b]
- 23 °C (enzyme assay); Vibrio harveyi [Lei 1994]
- 25 °C (assay at); Homo sapiens [Cunningham 2000]
- 25 °C (enzyme assay); Streptomyces viridifaciens [Parry 1997]
- 30 °C (assay at); Corynebacterium crenatum [Man 2016]
- 35 °C (enzyme assay); Rhodococcus erythropolis [Matsubara 2001]
- 37 °C (assay at); Trichomonas vaginalis [Leitsch 2014]
- 50 °C; Bacillus subtilis [Takahashi 2009]

Temperature range:
- 20-55 °C (maxiumum activity at 50°C, about 90% activity at 45°C, about 80% at 40 and 55°C, about 50-60% activity at 35 and 60°C, about 40% activity at 30°C, about 30% activity at 25°C, about 20% activity at 20 and 65°C, no activity at 70°C); Bacillus subtilis [Takahashi 2009]

pI:
- 6.1; Homo sapiens [Yubisui 1987]
- 8.1; Homo sapiens [Yubisui 1979]

pH stability:
- 2-12 (about 80% activity retained after 24 h incubation at pH 2.0-3.5, 90 to less than 100% at pH 4.0-5.5 and pH 8.0-12.0, 100% at pH 6.0-7.5, pH 4.0-6.0 citrate-phosphate buffer, pH 6.0-7.5 potassium-phosphate buffer, pH 7.5-8.5 Tris-HCl buffer, pH 8.5-10.0 glycine-NaOH buffer); Bacillus subtilis [Takahashi 2009]
- 6-8.5; Rhodococcus erythropolis [Matsubara 2001]

Thermal stability:
- 100 °C (boiling of the enzyme leads to complete loss of the FMN reductase activity); Homo sapiens [Yubisui 1979]
- 20-70 °C (30 min incubation at 20°C retains 100% activity, more than 90% activity is retained at 25-45°C, about 80% at 50°C, about 50% at 55°C, about 20% at 60°C, about 10% at 65°C, no activity at 70°C); Bacillus subtilis [Takahashi 2009]
- 86.5 °C (melting point of protein); Bacillus subtilis [Deller 2006]

Stability:
- freezing and thawing causes no appreciable loss of the enzyme activity; Homo sapiens [Yubisui 1979]
- stable at temperatures below 50°C; Rhodococcus erythropolis [Matsubara 2001]

Storage:
- 4°C, the purified enzyme is stable at; Homo sapiens [Yubisui 1979]

Crystal structure:
- in NAD(P)(+)-free, NAD(+)-bound, and NADP(+)-bound states. The nicotinamide of NAD+ stacks the isoalloxazine ring of FMN so that NADH can directly transfer hydride. The bound NADP+ also has a compact conformation but is bound in a reverse direction, which is not suitable for hydride transfer; Sulfurisphaera tokodaii [Okai 2006]
- selenomethionine derivative of mutant L114M/L165M; Escherichia coli [Gao 2005b]
- sitting drop vapour diffusion method, using 0.2 M calcium chloride and 20% (w/v) polyethylene glycol 3350; Shigella flexneri [Vorontsov 2007]

Cloning:
- expressed in Escherichia coli; Vibrio harveyi, Streptomyces viridifaciens, Bacillus subtilis, Cereibacter sphaeroides [Lei 1994, Tanner 1996, Parry 1997, Zenno 1998a, Wang 2000, Liu 2007]
- expressed in Escherichia coli BL21 cells; Vibrio harveyi [Jawanda 2008a, Jawanda 2008b]
- expressed in Escherichia coli BL21(DE3)pLysS cells; Vibrio harveyi [Chung 2012]
- expression of wild-type enzyme and mutant R203A in Escherichia coli; Vibrio harveyi [Lei 2005]
- expression of wild-type enzyme in Escherichia coli; Aliivibrio fischeri [Lei 2005]
- frb gene inserted into plasmid pET21-a, introduced into Escherichia coli BL21 (DE3), cultivated at 30°C; Bacillus subtilis [Takahashi 2009]
- gene flaR, recombinant overexpression of HAT-tagged enzyme FlaR in Escherichia coli; Streptococcus pneumoniae [Morozov 2018]
- gene frd2, DNA and amino acid sequence determination and analysis, sequence comparisons, recombinant overexpression of N-terminally His-tagged enzyme in Escherichia coli strain BL21(DE3); Corynebacterium crenatum [Man 2016]
- gene fre-1, DNA and amino acid sequence determination and analysis, transcribed as a bicistronic pre-mRNA together with gene dcs-1, encoding Hint-related 7meGMP-directed hydrolase DCS-1; Caenorhabditis elegans, Homo sapiens [Kwasnicka 2003]
- gene frp, functional expression of the enzyme fused to yellow fluorescence protein YFP in a Vibrio harveyi strain lacking the frp gene, subcloning and expression in Escherichia coli strains JM109 and BL21(DE3), the yellow fluorescence protein YFP is a mutant of the green fluorescence protein GFP, with mutations S65G, V68L, S72A, and T203Y; Vibrio harveyi [Low 2003]
- gene ipa-43d, DNA and amino acid sequence determination and analysis, genetic structure and sequence comparison, recombinant overexpression in Escherichia coli J83; Bacillus subtilis [Zenno 1998b]
- gene TVAG_517010, DNA and amino acid sequence determination and analysis, quantitative RT-PCR expression analysis of FR1 in metronidazole-susceptible isolates C1, G3, JH31A and Tv2 , re-introduction of FR1 into an aerobically-resistant strain, transfection of the highly metronidazole-resistant isolate B7268 with the FR1 gene restores metronidazole susceptibility; Trichomonas vaginalis [Leitsch 2014]
- PCR-amplification, expression in Escherichia coli Bl21 (deltaDE3); Escherichia coli [Campbell 2009]

Purification:
- bifunctional enzyme flavin reductase (NADPH)/biliverdin-IXbeta reductase; Bos taurus [Shalloe 1996]
- cells harvested by centrifugation, washing twice and suspended in 50 mM Tris-HCl buffer, pH 8.0, with 1 mM dithiothreitol and 10% glycerol, cells disrupted with ultraoscillator (20 kHz), debris removed by centrifugation, enzyme purified from cell-free extracts with ÄKTA explorer, applied to Toyopearl DEAE-650 M column, equilibrated with 50 mM Tris-HCl buffer, pH 8.0, washed, proteins eluted with linear gradient of 0-0.5 M KCl, active fractions (at 0.15-0.2 M KCl) combined and concentrated by ultrafiltration (membrane filter YM-30), enzyme purified with HiLoad 16/60 Superdex 200, equilibrated with 50 mM Tris-HCl buffer, pH 8.0 with 0.15 M NaCl, elution with same buffer; Bacillus subtilis [Takahashi 2009]
- crude lysate assay with briefly centrifuged cells, resuspended in B-PER bacterial protein extraction reagent, recombinant pZCFRE1 expression product is clarified by centrifugation and applied to a custom nickel affinity column, dialyzed into buffer containing 100 mM Na+/K+ phosphate and 100 mM NaCl, pH 7.0; Escherichia coli [Campbell 2009]
- FMN-agarose chromatography as a key step; Vibrio harveyi [Lei 1994]
- HiTrap DEAE column chromatography, Mono Q column chromatography, and Superdex 75 gel filtration; Vibrio harveyi [Chung 2012]
- preparation of apoenzyme; Vibrio harveyi [Liu 1997]
- recombinant enzyme 23fold from Escherichia coli to homogeneity by dialysis, anion exchange chromatography, dialysis, two steps of Blue Sepharose affinity chromatography, and again dialysis; Bacillus subtilis [Zenno 1998b]
- recombinant enzyme from Escherichia coli strain BL21(DE3) to over 90% purity, recombinant fusion protein from Escherichia coli strain JM109 to over 80% purity; Vibrio harveyi [Low 2003]
- recombinant enzyme from Escherichia coli to homogeneity; Aliivibrio fischeri [Lei 2005]
- recombinant HAT-tagged enzyme FlaR from Escherichia coli by nickel affinity chromatography, solubilization with 8 M urea, and dialysis; Streptococcus pneumoniae [Morozov 2018]
- recombinant N-terminally His-tagged enzyme from Escherichia coli strain BL21(DE3) by nickel affinity chromatography; Corynebacterium crenatum [Man 2016]
- recombinant wild-type and mutant enzyme from Escherichia coli to homogeneity; Vibrio harveyi [Lei 2005]
- the flavin reductase-luciferase fusion protein is purified using DEAE-cellulose DE-52 column chromatography, DEAE-Sepharose column chromatography, and Superdex 200 gel filtration; Vibrio harveyi [Jawanda 2008b]
- ultracentrifugation, G-25 gel filtration, DEAE-Sepharose column chromatography, and Sephadex G25 gel filtration; Vibrio harveyi [Jawanda 2008a]

Renaturation:
- soluble denatured mutant enzyme E99K is mixed into 50fold volume of pre-cooled 50 mM phosphate buffer containing 0.1 M FMN and stirred on ice in the dark for 15 min for protein renaturation and the reconstitution of E99K holoenzyme; Vibrio harveyi [Jawanda 2008a]
- the recombinant FlaR is insoluble under physiological conditions and its purification can be obtained under denaturing conditions in buffer supplemented with 8 M urea. Different refolding conditions are tested for their ability to renature the protein. Dialysis of the denatured protein against buffers at different pH levels reveals that rFlaR can be solubilized at below pH 8.0. The presence of cysteine-rich sequence suggests that the protein has a transitional metal-binding ability. Thus, rFlaR is dialyzed against PBS (pH 7.3) supplemented with 2 mM salts of either transition metal or calcium and magnesium (2 mM of each). rFlaR becomes fully soluble in the presence of 2 mM FeSO4. Partial solubility can be obtained in the presence of 2 mM CoCl2 or CuSO4; Streptococcus pneumoniae [Morozov 2018]

Application:
- medicine (FlaR's roles in pneumococcal physiology and virulence, combined with its lack of significant homology to human proteins, point towards rFlaR as a vaccine candidate); Streptococcus pneumoniae [Morozov 2018]

Names used:
- see also EC 1.5.1.29; Aliivibrio fischeri, Vibrio harveyi [Lei 2005, Low 2003]
- see also EC 1.5.1.36; Vibrio harveyi, Photorhabdus luminescens [Deeva 2019]
- alkanesulfonate FMN reductase; Escherichia coli [Gao 2005a]
- ArsH; Shigella flexneri [Vorontsov 2007]
- azoreductase (flavodoxin that also functions as nitroreductase and flavin mononucleotide reductase); Cereibacter sphaeroides [Liu 2007]
- AZRü; Cereibacter sphaeroides [Liu 2007]
- biliverdin IXbeta reductase; Homo sapiens [Li 2018]
- biliverdin reductase B; Homo sapiens, Microcebus murinus [Redzic 2021, Duff 2020, Paukovich 2018]
- biliverdin reductase-B; Homo sapiens [Mancuso 2021]
- BLVRB; Homo sapiens, Microcebus murinus [Redzic 2021, Duff 2020, Paukovich 2018]
- CysJ (component of the CysJI sulfite reductase complex); Escherichia coli [Kozmin 2010]
- FAD-dependent NADP-reductase; Streptococcus pneumoniae [Morozov 2018]
- flavin oxidoreductase; Escherichia coli [Campbell 2009]
- flavin reductase; Escherichia coli, Bacillus subtilis, Streptococcus pneumoniae [Campbell 2009, Takahashi 2009, Morozov 2018]
- flavin reductase 1; Trichomonas vaginalis [Leitsch 2014]
- flavin reductase Nr1; Homo sapiens [Kwasnicka 2003]
- flavin reductase P; Vibrio harveyi [Tanner 1996, Low 2003]
- FR1; Trichomonas vaginalis [Leitsch 2014]
- Frb; Bacillus subtilis [Takahashi 2009]
- Frd188; Corynebacterium crenatum [Man 2016]
- frd2; Corynebacterium crenatum [Man 2016]
- fre; Escherichia coli, Vibrio harveyi, Photorhabdus luminescens [Haynes 2011, Deeva 2019]
- Fre oxidoreductase; Escherichia coli [Campbell 2009]
- Fre-1; Caenorhabditis elegans, Homo sapiens [Kwasnicka 2003]
- FRG/FRaseI; Aliivibrio fischeri [Tang 2001]
- FRGvf; Aliivibrio fischeri [Tu 2008]
- FRP; Aliivibrio fischeri, Vibrio harveyi [Lei 2005, Low 2003, Jawanda 2008a, Jawanda 2008b, Chung 2012]
- FRPvh; Vibrio harveyi [Tu 2008]
- HpaC; Sulfurisphaera tokodaii [Okai 2006]
- ipa-43d; Bacillus subtilis [Zenno 1998b]
- LuxG; Vibrio harveyi [Deeva 2019]
- NAD(P)H-dependent H2O2-forming flavin reductase; Corynebacterium crenatum [Man 2016]
- NAD(P)H:flavin-oxidoreductase; Vibrio harveyi, Photorhabdus luminescens [Deeva 2019]
- NADPH-dependant FMN reductase; Shigella flexneri [Vorontsov 2007]
- NADPH-flavin oxidoreductase; Vibrio harveyi [Chung 2012]
- NADPH-flavin reductase; Homo sapiens, Escherichia coli [Chikuba 1994, Haynes 2011]
- NADPH-FMN oxidoreductase; Vibrio harveyi [Lei 2005, Chung 2012]
- NADPH-FMN reductase; Homo sapiens, Bacillus subtilis [Yubisui 1979, Zenno 1998b]
- NADPH-nitrofurazone reductase; Bacillus subtilis [Zenno 1998b]
- NADPH-specific flavin reductase; Vibrio harveyi [Jawanda 2008a]
- NADPH:FAD oxidoreductase; Streptomyces viridifaciens [Parry 1997]
- NADPH:flavin oxidoreductase; Aliivibrio fischeri, Entamoeba histolytica, Vibrio harveyi, Escherichia coli [Tang 2001, Lo 1980, Lei 1994, Kozmin 2010]
- NADPH:FMN oxidoreductase; Vibrio harveyi [Tanner 1996, Liu 1997, Wang 2000]
- NfrA1; Bacillus subtilis [Zenno 1998b]
- nitro/flavin reductase; Bacillus subtilis [Zenno 1998b]
- non-luminescent-bacterial NfsA/Frp-type enzyme; Bacillus subtilis [Zenno 1998b]
- SsuE; Escherichia coli [Gao 2005a]
- TVAG_517010; Trichomonas vaginalis [Leitsch 2014]

KM (mM):
- 0.00085 NADPH nitrofurazone as electron acceptor; Bacillus subtilis [Zenno 1998a]
- 0.0035 NADPH FMN as electron accceptor; Bacillus subtilis [Zenno 1998a]
- 0.0047 FMN; Bacillus subtilis [Zenno 1998a]
- 0.0163 nitrofurazone; Bacillus subtilis [Zenno 1998a]

Organism:
- ISW 1214.; Bacillus subtilis [Zenno 1998a]

Specific activity (µmol/min/mg):
- 53; Bacillus subtilis [Zenno 1998a]

References:
[Yubisui 1979] Yubisui, T.; Matsuki, T.; Takeshita, M.; Yoneyama, Y. Characterization of the purified NADPH-flavin reductase of human erythrocytes (1979), J. Biochem., 85, 719-728.
[Tang 2001] Tang, C.K.; Jeffers, C.E.; Nichols, J.C.; Tu, S.C. Flavin specificity and subunit interaction of Vibrio fischeri general NAD(P)H-flavin oxidoreductase FRG/FRase I (2001), Arch. Biochem. Biophys., 392, 110-116.
[Lo 1980] Lo, H.S.; Reeves, R.E. Purification and properties of NADPH: flavin oxidoreductase from Entamoeba histolytica (1980), Mol. Biochem. Parasitol., 2, 23-30.
[Lei 1994] Lei, B.; Liu, M.; Huang, S.; Tu, S.C. Vibrio harveyi NADPH-flavin oxidoreductase: cloning, sequencing and overexpression of the gene and purification and characterization of the cloned enzyme (1994), J. Bacteriol., 176, 3552-3558.
[Tanner 1996] Tanner, J.J.; Lei, B.; Tu, S.C.; Krause, K.L. Flavin reductase P: structure of a dimeric enzyme that reduces flavin (1996), Biochemistry, 35, 13531-13539.
[Liu 1997] Liu, M.; Lei, B.; Ding, Q.; Lee, J.C.; Tu, S.C. Vibrio harveyi NADPH:FMN oxidoreductase: preparation and characterization of the apoenzyme and monomer-dimer equilibrium (1997), Arch. Biochem. Biophys., 337, 89-95.
[Parry 1997] Parry, R.J.; Li, W. An NADPH:FAD oxidoreductase from the valanimycin producer, Streptomyces viridifaciens. Cloning analysis, and overexpression (1997), J. Biol. Chem., 272, 23303-23311.
[Zenno 1998a] Zenno, S.; Kobori, T.; Tanokura, M.; Saigo, K. Purification and characterization of NfrA1, a Bacillus subtilis nitro/flavin reductase capable of interacting with the bacterial luciferase (1998), Biosci. Biotechnol. Biochem., 62, 1978-1987.
[Wang 2000] Wang, H.; Lei, B.; Tu, S.C. Vibrio harveyi NADPH-FMN oxidoreductase Arg203 as a critical residue for NADPH recognition and binding (2000), Biochemistry, 39, 7813-7819.
[Matsubara 2001] Matsubara, T.; Ohshiro, T.; Nishina, Y.; Izumi, Y. Purification, characterization, and overexpression of flavin reductase involved in dibenzothiophene desulfurization by Rhodococcus erythropolis D-1 (2001), Appl. Environ. Microbiol., 67, 1179-1184.
[Gao 2005a] Gao, B.; Ellis, H.R. Altered mechanism of the alkanesulfonate FMN reductase with the monooxygenase enzyme (2005), Biochem. Biophys. Res. Commun., 331, 1137-1145.
[Lei 2005] Lei, B.; Wang, H.; Yu, Y.; Tu, S.C. Redox potential and equilibria in the reductive half-reaction of Vibrio harveyi NADPH-FMN oxidoreductase (2005), Biochemistry, 44, 261-267.
[Kwasnicka 2003] Kwasnicka, D.A.; Krakowiak, A.; Thacker, C.; Brenner, C.; Vincent, S.R. Coordinate expression of NADPH-dependent flavin reductase, Fre-1, and Hint-related 7meGMP-directed hydrolase, DCS-1 (2003), J. Biol. Chem., 278, 39051-39058.
[Low 2003] Low, J.C.; Tu, S.C. Energy transfer evidence for in vitro and in vivo complexes of Vibrio harveyi flavin reductase P and luciferase (2003), Photochem. Photobiol., 77, 446-452.
[Gao 2005b] Gao, B.; Bertrand, A.; Boles, W.H.; Ellis, H.R.; Mallett, T.C. Crystallization and preliminary X-ray crystallographic studies of the alkanesulfonate FMN reductase from Escherichia coli (2005), Acta Crystallogr. Sect. F, F61, 837-840.
[Deller 2006] Deller, S.; Sollner, S.; Trenker-El-Toukhy, R.; Jelesarov, I.; Guebitz, G.M.; Macheroux, P. Characterization of a thermostable NADPH:FMN oxidoreductase from the mesophilic bacterium Bacillus subtilis (2006), Biochemistry, 45, 7083-7091.
[Okai 2006] Okai, M.; Kudo, N.; Lee, W.C.; Kamo, M.; Nagata, K.; Tanokura, M. Crystal structures of the short-chain flavin reductase HpaC from Sulfolobus tokodaii strain 7 in its three states: NAD(P)(+)-free, NAD(+)-bound, and NADP(+)-bound (2006), Biochemistry, 45, 5103-5110.
[Liu 2007] Liu, G.; Zhou, J.; Lv, H.; Xiang, X.; Wang, J.; Zhou, M.; Qv, Y. Azoreductase from Rhodobacter sphaeroides AS1.1737 is a flavodoxin that also functions as nitroreductase and flavin mononucleotide reductase (2007), Appl. Microbiol. Biotechnol., 76, 1271-1279.
[Jawanda 2008a] Jawanda, N.; Ebalunode, J.; Gribenko, A.; Briggs, J.; Lee, J.C.; Tu, S.C. A single-residue mutation destabilizes Vibrio harveyi flavin reductase FRP dimer (2008), Arch. Biochem. Biophys., 472, 51-57.
[Jawanda 2008b] Jawanda, N.; Ahmed, K.; Tu, S.C. Vibrio harveyi flavin reductase-luciferase fusion protein mimics a single-component bifunctional monooxygenase (2008), Biochemistry, 47, 368-377.
[Tu 2008] Tu, S.C. Activity coupling and complex formation between bacterial luciferase and flavin reductases (2008), Photochem. Photobiol. Sci., 7, 183-188.
[Vorontsov 2007] Vorontsov, I.I.; Minasov, G.; Brunzelle, J.S.; Shuvalova, L.; Kiryukhina, O.; Collart, F.R.; Anderson, W.F. Crystal structure of an apo form of Shigella flexneri ArsH protein with an NADPH-dependent FMN reductase activity (2007), Protein Sci., 16, 2483-2490.
[Campbell 2009] Campbell, Z.T.; Baldwin, T.O. Fre Is the Major Flavin Reductase Supporting Bioluminescence from Vibrio harveyi Luciferase in Escherichia coli (2009), J. Biol. Chem., 284, 8322-8328.
[Takahashi 2009] Takahashi, S.; Furuya, T.; Ishii, Y.; Kino, K.; Kirimura, K. Characterization of a flavin reductase from a thermophilic dibenzothiophene-desulfurizing bacterium, Bacillus subtilis WU-S2B (2009), J. Biosci. Bioeng., 107, 38-41.
[Chikuba 1994] Chikuba, K.; Yubisui, T.; Shirabe, K.; Takeshita, M. Cloning and nucleotide sequence of a cDNA of the human erythrocyte NADPH-flavin reductase (1994), Biochem. Biophys. Res. Commun., 198, 1170-1176.
[Yubisui 1987] Yubisui, T.; Tamura, M.; Takeshita, M. Characterization of a second form of NADPH-flavin reductase purified from human erythrocytes (1987), Biochem. Int., 15, 1-8.
[Shalloe 1996] Shalloe, F.; Elliott, G.; Ennis, O.; Mantle, T.J. Evidence that biliverdin-IX beta reductase and flavin reductase are identical (1996), Biochem. J., 316, 385-387.
[Cunningham 2000] Cunningham, O.; Gore, M.G.; Mantle, T.J. Initial-rate kinetics of the flavin reductase reaction catalysed by human biliverdin-IXbeta reductase (BVR-B) (2000), Biochem. J., 345, 393-399.
[Chung 2012] Chung, H.W.; Tu, S.C. Structure-function relationship of Vibrio harveyi NADPH-flavin oxidoreductase FRP: essential residues Lys167 and Arg15 for NADPH binding (2012), Biochemistry, 51, 4880-4887.
[Haynes 2011] Haynes, R.K.; Cheu, K.W.; Tang, M.M.; Chen, M.J.; Guo, Z.F.; Guo, Z.H.; Coghi, P.; Monti, D. Reactions of antimalarial peroxides with each of leucomethylene blue and dihydroflavins: flavin reductase and the cofactor model exemplified (2011), ChemMedChem, 6, 279-291.
[Kozmin 2010] Kozmin, S.G.; Wang, J.; Schaaper, R.M. Role for CysJ flavin reductase in molybdenum cofactor-dependent resistance of Escherichia coli to 6-N-hydroxylaminopurine (2010), J. Bacteriol., 192, 2026-2033.
[Zenno 1998b] Zenno, S.; Kobori, T.; Tanokura, M.; Saigo, K. Purification and characetrizatio of NfrA1, a Bacillus subtilis nitro/flavin reductase capable of interacting with the bacterial luciferase (1998), Biosci. Biotechnol. Biochem., 62, 1978-1987 .
[Man 2016] Man, Z.; Rao, Z.; Xu, M.; Guo, J.; Yang, T.; Zhang, X.; Xu, Z. Improvement of the intracellular environment for enhancing L-arginine production of Corynebacterium glutamicum by inactivation of H2O2-forming flavin reductases and optimization of ATP supply (2016), Metab. Eng., 38, 310-321 .
[Leitsch 2014] Leitsch, D.; Janssen, B.; Kolarich, D.; Johnson, P.; Duchene, M. Trichomonas vaginalis flavin reductase 1 and its role in metronidazole resistance (2014), Mol. Microbiol., 91, 198-208 .
[Mancuso 2021] Mancuso, C. Biliverdin reductase as a target in drug research and development Facts and hypotheses (2021), Free Radic. Biol. Med., 172, 521-529 .
[Li 2018] Li, Z.; Nesbitt, N.M.; Malone, L.E.; Gnatenko, D.V.; Wu, S.; Wang, D.; Zhu, W.; Girnun, G.D.; Bahou, W.F. Heme degradation enzyme biliverdin IXbeta reductase is required for stem cell glutamine metabolism (2018), Biochem. J., 475, 1211-1223 .
[Redzic 2021] Redzic, J.S.; Duff, M.R.; Blue, A.; Pitts, T.M.; Agarwal, P.; Eisenmesser, E.Z. Modulating enzyme function via dynamic allostery within biliverdin reductase B (2021), Front. Mol. Biosci., 8, 691208 .
[Duff 2020] Duff, M.R.; Redzic, J.S.; Ryan, L.P.; Paukovich, N.; Zhao, R.; Nix, J.C.; Pitts, T.M.; Agarwal, P.; Eisenmesser, E.Z. Structure, dynamics and function of the evolutionarily changing biliverdin reductase B family (2020), J. Biochem., 168, 191-202 .
[Paukovich 2018] Paukovich, N.; Xue, M.; Elder, J.R.; Redzic, J.S.; Blue, A.; Pike, H.; Miller, B.G.; Pitts, T.M.; Pollock, D.D.; Hansen, K.; DAlessandro, A.; Eisenmesser, E.Z. Biliverdin reductase B dynamics are coupled to coenzyme binding (2018), J. Mol. Biol., 430, 3234-3250 .
[Deeva 2019] Deeva, A.; Zykova, E.; Nemtseva, E.; Kratasyuk, V. Functional divergence between evolutionary-related LuxG and Fre oxidoreductases of luminous bacteria (2019), Proteins, 87, 723-729 .
[Morozov 2018] Morozov, G.; Porat, N.; Kushnir, T.; Najmuldeen, H.; Adawi, A.; Chalifa-Caspi, V.; Benisty, R.; Ohayon, A.; Liron, O.; Azriel, S.; Malka, I.; Dotan, S.; Portnoi, M.; Piotrowski, A.; Kafka, D.; Hajaj, B.; Fishilevich, T.; Shagan, M.; Tal, M.; Ellis, R. Flavin reductase contributes to pneumococcal virulence by protecting from oxidative stress and mediating adhesion and elicits protection against pneumococcal challenge (2018), Sci. Rep., 8, 314 .